Reaction: 1,2-Diacyl-sn-glycerol(16:1(9Z)/16:0) (MNXM1091520) + 1D-myo-inositol 1,4,5-trisphosphate (MNXM1103971) = 1-Phosphatidyl-1D-myo-inositol 4,5-bisphosphate(16:1(9Z)/16:0) (MNXM1093651) + H2O (WATER)
Not balanced or not checked.

The same reaction in each source database:
- BiGG: H+ + 1D myo Inositol 1 4 5 trisphosphate C6H9O15P3 + 1,2-Diacyl-sn-glycerol(16:1(9Z)/16:0) = H2O H2O + 1-Phosphatidyl-1D-myo-inositol 4,5-bisphosphate(16:1(9Z)/16:0)

Names: Phosphatidylinositol specific phospholipase C (16:1(9Z)/16:0)

Source identifiers: BiGG PIPLC_HDE_PALM_c
MetaNetX MNXR160824
